Schematic outline of CD30 signaling and CD30 promoter induction by Ets-1–JunB in ALCL and HL
Ets-1 Activates Overexpression of JunB and CD30 in Hodgkin's Lymphoma and Anaplastic Large-Cell Lymphoma. Mariko Watanabe, et al. Am J Pathol. 2012 Feb;180(2):831-838. PMC4429177, F6

Schematic outline of CD30 signaling and CD30 promoter induction by Ets-1–JunB in ALCL and HL. Although the contribution of the tumor necrosis factor receptor-associated factor (TRAF)–IκB kinase (IKK)–IκB–NF-κB pathway differs in HL and ALCL cells, the CD30-ERK1/2 MAPK–Ets-1–JunB pathway is a common pathway that maintains overexpression of CD30 and supports cell survival. NPM-ALK supports overexpression of CD30 and survival of lymphoma cells by activating the NPM-ALK-ERK1/2 MAPK–Ets-1–JunB pathway in systemic ALCL NPM-ALK(+).
